Reaction: H2O + dTDP <-> Phosphate + dTMP (SABIO-RK)

Escherichia coli: 8-oxo-dGTP diphosphatase (EC 3.6.1.55), mutT (P08337). Source: Multiple enzyme activities of Escherichia coli MutT protein for sanitization of DNA and RNA precursor pools (PMID 15850400).
  - H2O + dTDP => dTMP + Phosphate; cofactor Mg2+; rate law Michaelis-Menten; recombinant; pH 8, 30 °C; concentration(Mg2+) 0.008 M, Vmax 3.167e-05 mol s^-1 g^-1, Km(dTDP) 0.00065 M, Vmax/Km(dTDP) 0.04833 l g^-1 s^-1, concentration(dTDP) 0.0001 to 0.005 M